Equation: NAD(+) + ATP = 3'-NADP(+) + ADP + H(+)
Left side:
- NAD(+) [NAD(1−)]: CHEBI:57540; formula C21H26N7O14P2, charge -1; SMILES NC(=O)c1ccc[n+]([C@@H]2O[C@H](COP(=O)([O-])OP(=O)([O-])OC[C@H]3O[C@@H](n4cnc5c(N)ncnc54)[C@H](O)[C@@H]3O)[C@@H](O)[C@H]2O)c1
- ATP [ATP(4−)]: CHEBI:30616; formula C10H12N5O13P3, charge -4; SMILES Nc1ncnc2c1ncn2[C@@H]1O[C@H](COP(=O)([O-])OP(=O)([O-])OP(=O)([O-])[O-])[C@@H](O)[C@H]1O
Right side:
- 3'-NADP(+) [3'-NADP(3−)]: CHEBI:189004; formula C21H25N7O17P3, charge -3; SMILES NC(=O)c1ccc[n+]([C@@H]2O[C@H](COP(=O)([O-])OP(=O)([O-])OC[C@H]3O[C@@H](n4cnc5c(N)ncnc54)[C@H](O)[C@@H]3OP(=O)([O-])[O-])[C@@H](O)[C@H]2O)c1
- ADP [ADP(3−)]: CHEBI:456216; formula C10H12N5O10P2, charge -3; SMILES Nc1ncnc2c1ncn2[C@@H]1O[C@H](COP(=O)([O-])OP(=O)([O-])[O-])[C@@H](O)[C@H]1O
- H(+) [hydron]: CHEBI:15378; formula H, charge 1; SMILES [H+]
Reaction SMILES (left to right): NC(=O)C1=CC=C[N+]([C@@H]2O[C@H](COP(=O)([O-])OP(=O)([O-])OC[C@H]3O[C@@H](N4C=NC5=C4N=CN=C5N)[C@H](O)[C@@H]3O)[C@@H](O)[C@H]2O)=C1.NC1=NC=NC2=C1N=CN2[C@@H]1O[C@H](COP(=O)([O-])OP(=O)([O-])OP(=O)([O-])[O-])[C@@H](O)[C@H]1O>>NC(=O)C1=CC=C[N+]([C@@H]2O[C@H](COP(=O)([O-])OP(=O)([O-])OC[C@H]3O[C@@H](N4C=NC5=C4N=CN=C5N)[C@H](O)[C@@H]3OP(=O)([O-])[O-])[C@@H](O)[C@H]2O)=C1.NC1=NC=NC2=C1N=CN2[C@@H]1O[C@H](COP(=O)([O-])OP(=O)([O-])[O-])[C@@H](O)[C@H]1O.[H+]
Status: approved, chemically balanced.

Enzymes curated in Swiss-Prot (1 proteins, 1 organisms):
- Xanthomonas oryzae pv. oryzicola (strain BLS256): avrRxo1 (Q6TKR8; physiological direction left-to-right; experimental; PMID:27621317, PMID:28628666)

Literature: PMID:27621317

Enzyme classification: EC 2.7.1.236, NAD(+) 3'-kinase
Cross-references: MetaCyc RXN-22703; KEGG R12980
Rhea entry RHEA:70191.
